Enzyme: ADP-glyceromanno-heptose 6-epimerase
EC 5.1.3.20
Class: Isomerases > Racemases and epimerases > Acting on carbohydrates and derivatives
Systematic name: ADP-L-glycero-D-manno-heptose 6-epimerase

[Reaction]
* ADP-D-glycero-D-manno-heptose = ADP-L-glycero-D-manno-heptose

[Reactions in KEGG]
* ADP-D-glycero-beta-D-manno-heptose <=> ADP-L-glycero-beta-D-manno-heptose (R05176)

[Substrates]
* ADP-D-glycero-D-manno-heptose

[Products]
* ADP-L-glycero-D-manno-heptose

[Pathways]
* O-Antigen nucleotide sugar biosynthesis (map00541)
* Metabolic pathways (map01100)

[Comment]
* Requires NAD+.

[Orthologs]
* ADP-L-glycero-D-manno-heptose 6-epimerase (gmhD, rfaD, K03274): E. coli rfaD

[History]
* EC 5.1.3.20 created 1999

[References]
* Ding L et al. Purification and properties of the Escherichia coli K-12 NAD-dependent nucleotide diphosphosugar epimerase, ADP-L-glycero-D-mannoheptose 6-epimerase. J Biol Chem 269:24384-90 (1994) PMID:7929099
* Raetz CR. Biochemistry of endotoxins. Annu Rev Biochem 59:129-70 (1990) PMID:1695830
